MNXR186355: N-terminal L-serine N(alpha)-acetyltransferase NatD

Reaction: N-terminal-N-Ac-L-Serine-Histone-4 (MNXM1091397) + CoA (MNXM727276) = N-terminal-L-Serine-Histone-H4 (MNXM1091463) + acetyl-CoA (MNXM1104266)
Not balanced or not checked.
Compounds:
- N-terminal-N-Ac-L-Serine-Histone-4 (MNXM1091397; seedM:cpd36381), C5H8NO3*, charge 0, SMILES [*]C(=O)[C@H](CO)NC(C)=O
- CoA (MNXM727276; chebi:57287), C21H32N7O16P3S, charge -4, SMILES CC(C)(COP(=O)([O-])OP(=O)([O-])OC[C@H]1O[C@@H](N2C=NC3=C2N=CN=C3N)[C@H](O)[C@@H]1OP(=O)([O-])[O-])[C@@H](O)C(=O)NCCC(=O)NCCS
- N-terminal-L-Serine-Histone-H4 (MNXM1091463; seedM:cpd37067), C3H7NO2*, charge 1, SMILES [*]C(=O)[C@@H]([NH3+])CO
- acetyl-CoA (MNXM1104266; chebi:57288), C23H34N7O17P3S, charge -4, SMILES CC(=O)SCCNC(=O)CCNC(=O)[C@H](O)C(C)(C)COP(=O)([O-])OP(=O)([O-])OC[C@H]1O[C@@H](N2C=NC3=C2N=CN=C3N)[C@H](O)[C@@H]1OP(=O)([O-])[O-]
EC numbers: 2.3.1.257 (N-terminal L-serine N(alpha)-acetyltransferase NatD)

The same reaction in each source database:
- ModelSEED rxn45539: Acetyl-CoA + N-terminal-L-Serine-Histone-H4 = CoA + H+ + N-terminal-N-Ac-L-Serine-Histone-4
